phosphatidylserine didodecanoyl (cpd15552) in ModelSEED biochemistry

formula C30H56NO10P, charge -2, mass 621.0

Synonyms: phosphatidylserine (didodecanoyl, n-C12:0)

BiGG ps120

Formed in:
- L-Serine + CDP-1,2-didodecanoylglycerol <=> CMP + 2 H+ + phosphatidylserine didodecanoyl (rxn09205, EC 2.7.8.8)
Consumed in:
- 2 H+ + phosphatidylserine didodecanoyl <=> CO2 + phosphatidylethanolamine didodecanoyl (rxn09197, EC 4.1.1.65)